# Ncor1 (nuclear receptor co-repressor 1)

Organism: Mus musculus
Source: PhosphoSitePlus regulatory sites

Modified sites with a known effect (7):
- K152 sumoylation: KDPAFGVkHEAPSSP | domain GPS2_interact | process: transcription, inhibited | PMID 16421255
- K1117 sumoylation: AAPLTYIkQEEFSPR | process: transcription, inhibited | PMID 16421255
- K1330 sumoylation: LKYPKQIkRESPPIR | process: transcription, inhibited | PMID 16421255
- T1618 phosphorylation: AMENTRQtILNDYIT | function: protein stabilization; molecular association, regulation; ubiquitination; intracellular localization | process: transcription, inhibited | protein binding: PPAR-alpha (induced) | other binding: DNA (induced) | note: inhibits ubiquitination | PMID 37591884
- T2123 phosphorylation: SPESQSQtVLHPRPG | function: protein stabilization; molecular association, regulation; ubiquitination; intracellular localization | process: transcription, inhibited | protein binding: PPAR-alpha (induced) | other binding: DNA (induced) | note: inhibits ubiquitination | PMID 37591884
- S2345 phosphorylation: KLINKSNsRKSKSPI | function: molecular association, regulation | protein binding: 14-3-3 beta (induced) | PMID 17630505
- S2348 phosphorylation: NKSNSRKsKSPIPGQ | function: molecular association, regulation | protein binding: 14-3-3 beta (induced) | PMID 17630505

Protein type: Nuclear receptor co-regulator; Transcription, coactivator/corepressor
UniProt: Q60974
